Reaction: trans-4-coumaroylshikimate (MNXM2787) + a reduced flavin (MNXM728238) + O2 (MNXM735438) = 5-O-[(E)-caffeoyl]-shikimate (MNXM4499) + an oxidized flavin (MNXM729100) + H2O (WATER)
Not balanced or not checked.

The same reaction in each source database:
- MetaCyc: trans-5-O-(4-coumaroyl)shikimate + a reduced [NADPH-hemoprotein reductase] + dioxygen => 5-O-caffeoylshikimate + an oxidized [NADPH-hemoprotein reductase] + H2O

Names: 5-O-(4-coumaroyl)-D-quinate 3'-monooxygenase
EC numbers: 1.14.14.96 (5-O-(4-coumaroyl)-D-quinate 3'-monooxygenase)
Source identifiers: MetaCyc RXN-2581
MetaNetX MNXR149637
